Complex: Spg33-Rtn4 complex
Species: Mus musculus
Database: CORUM
Description: Protrudin is an integral membrane protein that regulates polarized vesicular trafficking in neurons. It possesses a hairpin domain and interacts with HSP-related proteins including myelin proteolipid protein 1 (SPG2), atlastin-1 (SPG3A), REEP1 (SPG31), REEP5 (similar to REEP1), Kif5A (SPG10), Kif5B, Kif5C, andreticulon 1, 3, and 4 (similar to reticulon 2, SPG12). Membrane topology analysis indicated that one of three hydrophobic segments of protrudin forms a hydrophobic hairpin domain similar to those of other SPG proteins. Protrudin was found to localize predominantly to the tubular endoplasmic reticulum (ER), and forced expression of protrudin promoted the formation and stabilization of the tubular ER network. Protrudin facilitates the interaction of Kif5 with Rab11, VAP family proteins, Surf4, and reticulon proteins, suggesting that it serves as an adaptor protein and that the protrudin-Kif5 complex contributes to the transport of these proteins in neurons.
Synonyms: Zfyve27-Rtn4 complex; Protrudin-Reticulon4 complex
Functions: endoplasmic reticulum; endoplasmic reticulum tubular network assembly; endoplasmic reticulum tubular network maintenance; vesicle-mediated transport
Disease: The protrudin gene (ZFYVE27) is mutated in a subset of human individuals with hereditary spastic paraplegia (HSP), and protrudin is therefore also referred to as spastic paraplegia 33 (SPG33). It is suggested that protrudin contributes to the regulation of ER morphology and function, and that its deregulation by mutation is a causative defect in HSP.
Cell line: brain
Purification: affinity chromatography technologies
Reference: PMID 24668814

Subunits (2):
- Rtn4 (reticulon 4): Reticulon-4
- Zfyve27 (zinc finger, FYVE domain containing 27): Protrudin
